OptFlux repository model iAP358: Exchange reactions
Organism: an organism that the file does not name
193 reactions.

Boundary reactions, extracellular, closed by default: MANNext; DPEPext; GLCNext; ALCTText; CHOext; LCTText; XANext; MALText; AALDext; FORMext; CO(2)ext; HISext; GLYC-3-Pext; GNNext; PLCText; 4MOPext; Na(+)ext; GABAext; ACTNext; XYLANext; SUCRext; SALCext; XYLext; GLYCext; FRUText; ARBText; ADEext; BEText; THRext; GLNext; CYSext; ASNext; BIOText; TRPext; DTYLext; 3MOBext; RIBext; ETOHext; HYXNext; ACEText; GLYext; PANext; LYSext; RIBFext; C180ext; SPRMext; DTEPext; PYROext; HPLext; LACText; GLUMext; PROext; BDOHext; GALCext; C160ext; FOLext; MNTLext; I3Lext; TYRext; ASPext; I3CAext; OPEPext; TRHLext; ALAext; GLNText; PUTRext; ILEext; CELBext; MALAext; PHEext; PYRext; I3Aext; H(+)ext; 3MOPext; URAext; SERext; NICOext; C140ext; CYSText; MTALext; NH(3)ext; PACText; LEUext; THIext; MTTLext; HPAext; ORNext.
Boundary reactions, extracellular, leaves the system: MANNext; DPEPext; ALCTText; CHOext; GLCNext; LCTText; XANext; MALText; AALDext; CO(2)ext; FORMext; HISext; GLYC-3-Pext; GNNext; PLCText; 4MOPext; Na(+)ext; ACTNext; GABAext; ARGext; GLUCext; XYLANext; SALCext; SUCRext; XYLext; GLYCext; FRUText; ARBText; ADEext; THRext; BEText; GLNext; CYSext; BIOText; ASNext; Piext; TRPext; 3MOBext; DTYLext; RIBext; HYXNext; ETOHext; VALext; ACEText; PANext; GLYext; LYSext; RIBFext; FOLext; PYROext; SPRMext; PPiext; C180ext; SLFext; DTEPext; HPLext; GLUext; O(2)ext; GLUMext; PROext; GALCext; BDOHext; C160ext; LACText; MNTLext; I3Lext; ASPext; TYRext; TRHLext; OPEPext; ALAext; I3CAext; GLNText; PUTRext; MALAext; ILEext; CELBext; PHEext; NICOext; PYRext; I3Aext; H(+)ext; 3MOPext; SERext; METext; URAext; C140ext; CYSText; MTALext; NH(3)ext; PACText; THIext; LEUext; MTTLext; HPAext; ORNext.
Boundary reactions, extracellular, enters the system: ARGext; GLUCext; Piext; VALext; PPiext; SLFext; O(2)ext; GLUext; METext.
Boundary reactions, cytoplasm, leaves the system: BIOMASS.